GPATCH2L
Organism: Homo sapiens
Identifier: Q9NWQ4
Protein name: G patch domain-containing protein 2-like

Regulation collected from pathway and interaction resources:
- Binding partners, no direction known: CSNK2A1 [HINT, HuRI; PMID 32707033, 33961781, 35271311]; LMO3 [HuRI, IntAct; PMID 32296183, 32814053]

Intercellular roles and location: intracellular, transmembrane, transmembrane predicted